MNXR189171: Adenylosuccinate lyase

Reaction: 5-amino-1-(5-phospho-beta-D-ribosyl)imidazole-4-carboxamide (MNXM1103365) + fumarate (MNXM737340) = (2S)-2-[5-amino-1-(5-phospho-beta-D-ribosyl)imidazole-4-carboxamido]succinate (MNXM1104647)
Mass and charge balanced.
EC numbers: 4.3.2.2 (adenylosuccinate lyase)

The same reaction in each source database:
- BiGG ADSL2r (Adenylosuccinate lyase): 5-Amino-1-(5-Phospho-D-ribosyl)imidazole-4-carboxamide + Fumarate = (S)-2-[5-Amino-1-(5-phospho-D-ribosyl)imidazole-4-carboxamido]succinate
- KEGG R04559 (1-(5'-phosphoribosyl)-5-amino-4-(N-succinocarboxamide)-imidazole AMP-lyase): 1-(5'-Phosphoribosyl)-5-amino-4-(N-succinocarboxamide)-imidazole <=> Fumarate + 1-(5'-Phosphoribosyl)-5-amino-4-imidazolecarboxamide
- MetaCyc AICARSYN-RXN: 5'-phosphoribosyl-4-(N-succinocarboxamide)-5-aminoimidazole => fumarate + 5-amino-1-(5-phospho-D-ribosyl)imidazole-4-carboxamide
- Rhea 23920: (2S)-2-[5-amino-1-(5-phospho-beta-D-ribosyl)imidazole-4-carboxamido]succinate = 5-amino-1-(5-phospho-beta-D-ribosyl)imidazole-4-carboxamide + fumarate
- SABIO-RK 121: 1-(5'-Phosphoribosyl)-5-amino-4-(N-succinocarboxamide)-imidazole = 1-(5'-Phosphoribosyl)-5-amino-4-imidazolecarboxamide + Fumarate
- ModelSEED rxn03136 (1-(5'-Phosphoribosyl)-5-amino-4-(N-succinocarboxamide)-imidazole AMP-lyase; 1-(5'-Phosphoribosyl)-5-amino-4-(N-succinocarboxamide)-imidazole; 6-N-(1,2-dicarboxyethyl)AMP AMP-lyase; 6-N-(1,2-dicarboxyethyl)AMP AMP-lyase (fumarate-forming); AMP-lyase; Adenylosuccinate lyase; N6-(1,2-dicarboxyethyl)AMP AMP-lyase (fumarate-forming); R04559; adenylosuccinase; adenylosuccinate lyase; adenylosuccinatelyase; succino AMP-lyase): SAICAR = Fumarate + AICAR
- ModelSEED rxn27691 (AICARSYN-RXN.d; 1-(5'-Phosphoribosyl)-5-amino-4-(N-succinocarboxamide)-imidazole; 1-(5'-Phosphoribosyl)-5-amino-4-(N-succinocarboxamide)-imidazole AMP-lyase; 6-N-(1,2-dicarboxyethyl)AMP AMP-lyase; 6-N-(1,2-dicarboxyethyl)AMP AMP-lyase (fumarate-forming); AMP-lyase; Adenylosuccinate lyase; N6-(1,2-dicarboxyethyl)AMP AMP-lyase (fumarate-forming); adenylosuccinase; adenylosuccinate lyase; adenylosuccinatelyase; succino AMP-lyase): SAICAR = Fumarate + AICAR
- ModelSEED rxn35572 (Adenylosuccinate lyase; 1-(5'-Phosphoribosyl)-5-amino-4-(N-succinocarboxamide)-imidazole; 1-(5'-Phosphoribosyl)-5-amino-4-(N-succinocarboxamide)-imidazole AMP-lyase; 6-N-(1,2-dicarboxyethyl)AMP AMP-lyase; 6-N-(1,2-dicarboxyethyl)AMP AMP-lyase (fumarate-forming); AMP-lyase; N6-(1,2-dicarboxyethyl)AMP AMP-lyase (fumarate-forming); adenylosuccinase; adenylosuccinate lyase; adenylosuccinatelyase; rxn160_p; succino AMP-lyase): SAICAR = Fumarate + AICAR
- ModelSEED rxn35698 (6-N-(1,2-dicarboxyethyl)AMP AMP-lyase; 1-(5'-Phosphoribosyl)-5-amino-4-(N-succinocarboxamide)-imidazole; 1-(5'-Phosphoribosyl)-5-amino-4-(N-succinocarboxamide)-imidazole AMP-lyase; 6-N-(1,2-dicarboxyethyl)AMP AMP-lyase (fumarate-forming); AICARSYN-RXN.c; AMP-lyase; Adenylosuccinate lyase; N6-(1,2-dicarboxyethyl)AMP AMP-lyase (fumarate-forming); adenylosuccinase; adenylosuccinate lyase; adenylosuccinatelyase; succino AMP-lyase): SAICAR = Fumarate + AICAR
- VMH ADSL2: (S)-2-[5-Amino-1-(5-phospho-D-ribosyl)imidazole-4-carboxamido]succinate => Fumarate + 5-Amino-1-(5-Phospho-D-ribosyl)imidazole-4-carboxamide
- VMH ADSL2r: (S)-2-[5-Amino-1-(5-phospho-D-ribosyl)imidazole-4-carboxamido]succinate => Fumarate + 5-Amino-1-(5-Phospho-D-ribosyl)imidazole-4-carboxamide
